Pathway figure: Multidimensional therapeutic innovation in melanoma: integrating molecular targeting, immune modulation, and biological precision
Paper: Targeting ferroptosis, pyroptosis and necroptosis for cancer immunotherapy in melanoma: mechanistic insights and clinical perspectives. Zexing Shan, et al. Front Immunol. 2025;16(NA). PMC12605190, F1

Caption: Multidimensional therapeutic innovation in melanoma: integrating molecular targeting, immune modulation, and biological precision. Contemporary melanoma management has evolved beyond conventional therapies to incorporate five strategic dimensions. (A) Molecular-targeted interventions counter oncogenic MAPK pathway activation through BRAF/NRAS mutation suppression; (B) Dual immune checkpoint blockade disrupts CTLA-4/B7-mediated T-cell anergy and PD-1/PD-L1-driven immune evasion, synergistically restoring antitumor surveillance; (C) Adoptive TIL therapy leverages ex vivo expanded tumor-reactive lymphocytes for precision tumor eradication; (D) Oncolytic virotherapy employs ICP34.5-deleted HSV-1 (T-VEC) for selective intralesional oncolysis; (E) Next-generation vaccine platforms coordinate cellular and nucleic acid vectors to establish durable tumor-specific immunity through effector T-cell activation and memory formation. This therapeutic matrix demonstrates enhanced tumor selectivity and reduced systemic toxicity compared to traditional cytotoxic approaches. Created by Biorender.com
